Dync2i1 (MGI:MGI:2445085)
GO-CAM causal activity model. Organism: Mus musculus.

Other statements:
- Dync2i1 (located in cilium) [direct assay: PMID 22326026]